Organism: Escherichia coli K-12 MG1655
Source: RegulonDB 14.5
Location: 3478592-3481161, reverse strand
Promoter sequences: the transcription start is the capital letter

Genes in order:
1. kefG (b3351): glutathione-regulated potassium-efflux system ancillary protein KefG
2. kefB (b3350): K+ : H+ antiporter KefB
3. yheV (b4551): DUF2387 domain-containing protein YheV

Transcription units:
- kefG, kefB, yheV. Weak evidence.

Operon: kefGB-yheV
